# FBXO21 (F-box protein 21)

Organism: Homo sapiens
Source: UbiBrowser, known E3 ligase substrates

E3 family: F-box

Substrates (3):
- ABCB1 (ATP binding cassette subfamily B member 1): Here we demonstrate that a ubiquitin E3-ligase, FBXO21, targets the multidrug resistance transporter, ABCB1, also known as P-glycoprotein (P-gp), for proteasomal degradation; PMID 26299618
- EID1 (EP300 interacting inhibitor of differentiation 1): FBXO21 mediates the ubiquitylation and proteasomal degradation of EID1.; PMID 26085330
- NR2F2 (nuclear receptor subfamily 2 group F member 2): And the Nr2f2 protein abundance was regulated by Fbxo21 via ubiquitination and proteasomal degradation; PMID 33531987
